ZDB-PUB-190207-6
GO-CAM causal activity model. Organism: Danio rerio.
Gene products: il34

Activities:
1. activity of il34 [mutant phenotype: PMID 30724719]
   is causally upstream of, positive effect (+) macrophage migration [mutant phenotype: PMID 30724719]